SEED subsystem: Mannitol Utilization

********VARIANT CODES:*************

1.0 the presence of complete mannitol operon ( as in E. coli);

1.x - some gene is missing in the pathway

2.0 - Alternate route of Mannitol utilization (as in Shewanella frigidimarina)

****In E. coli:*****

The mtl operon in E. coli consists of the mtlA, mtlR, and mtlD genes that encode the mannitol transporter (enzyme IICBA_mtl), a transcriptional regulator, and mannitol-1-phosphate dehydrogenase, respectively, and that in B. stearothermophilus comprises four genes: mtlA (enzyme IICB_mtl), mtlR, mtlF (enzyme IIA_mtl), and mtlD.

****In B. subtilis:******

The B. subtilis mtl operon consists of only the mtlA (enzyme IICBAmtl) and mtlD genes, and the operon does not contain a gene for a transcriptional regulator. However, the gene ydaA, which was recently renamed mtlR and which is homologous to the mtlR genes of E. coli and B. stearothermophilus, is located 14.4 kb down stream from the mtl operon.
It was determined (ref.1) that MtlR in B. subtilis is an activator of the mtl operon, although mtlR is located 14.4 kb downstream from the operon.

Almost all of the genes for the regulator of mannitol-specific PTS in bacteria, except for B. subtilis, are included in the mtl operon as it is in E. coli, B. stearothermophilus, and Streptococcus mutans, and MtlR is essential for expression of the mtl operons. To confer an advantage in the proliferation of B. subtilis, the location of mtlR at a distance from the mtl operon may have been acquired by chromosomal rearrangement during evolution.

Literature:
Mannitol-1-phosphate dehydrogenase (MtlD) is required for mannitol and glucitol assimilation in Bacillus subtilis: possible cooperation of mtl and gut operons. Watanabe S Journal of bacteriology 2003 Aug, PMID 12897001
Molecular analysis of the mannitol operon of Clostridium acetobutylicum encoding a phosphotransferase system and a putative PTS-modulated regulator. Behrens S Microbiology (Reading, England) 2001 Jan, PMID 11160802
Novel phosphotransferase system genes revealed by genome analysis - the complete complement of PTS proteins encoded within the genome of Bacillus subtilis. Reizer J Microbiology (Reading, England) 1999 Dec, PMID 10627040